Arabidopsis thaliana: enzymatic reactions outside pathways, EC 2.1

Source: AraCyc

Reactions:
- S-adenosyl-L-methionine + a 5'-hydroxy-3'-methoxyflavonoid => S-adenosyl-L-homocysteine + a 3',5'-dimethoxyflavonoid (EC 2.1.1.267; RXN-13956)
   enzyme: flavonoid 3',5'-methyltransferase, encoded by AT5G37170, AT1G24735, AT1G67980
   enzyme: Flavone 3'-O-methyltransferase 1, encoded by OMT1 (AT5G54160); evidence: PMID 10700397, 12777055. Note: This enzyme has been shown to act as a 3'-O-methyltransferase on a variety of substrates, based both on in vitro assays and mutant phenotypes. The substrates characterized to date are quercetin [PMID 10700397, 12777055], myricetin [PMID 10700397], and caffeic acid, 5-OH-ferulic acid, 5-OH-coniferaldehyde, and 5-OH-coniferyl alcohol [PMID 12777055]. Another papers identifies the enzyme as a flavonol 3'-methyltransferase [PMID 10700397].
- S-adenosyl-L-methionine + L-homocysteine => L-methionine + S-adenosyl-L-homocysteine + H+ (EC 2.1.1.10; HOMOCYSTEINE-S-METHYLTRANSFERASE-RXN)
   enzyme: homocysteine S-methyltransferase, encoded by AT3G25900, AT3G63250; evidence: PMID 10747987. Note: There are two homocysteine methyltransferases in Arabidopsis, AtHMT-1 and AtHMT-2. The specific activity of AtHMT-1 is about 10-fold higher than that of AtHMT-2. Both utilize S-methylmethionine and S-adenosylmethionine as methyl donors, and have higher affinities with S-methylmethionine. AtHMT-1 is strongly inhibited by methionine, whereas AtHMT-2 is not.
- S-adenosyl-L-methionine + a [protein]-L-arginine <=> S-adenosyl-L-homocysteine + [protein]-Nω-methyl-L-arginine + H+ (EC 2.1.1.321; RXN-16889)
   enzyme: type III protein arginine methyltransferase, encoded by AT4G16570
- (24Z)-24-ethylidenelophenol + a demethylated methyl donor <=> avenasterol + a methylated methyl donor (EC 2.1.1; RXN-4208)
   enzyme: C4-methyltransferase, gene not recorded
- S-adenosyl-L-methionine + an (S)-7,8,13,14-tetrahydroprotoberberine => S-adenosyl-L-homocysteine + an (S)-cis-N-methyl-7,8,13,14-tetrahydroprotoberberine + H+ (EC 2.1.1.122; RXN-23969)
   enzyme: (S)-tetrahydroprotoberberine N-methyltransferase, encoded by AT1G78550
- 2 S-adenosyl-L-methionine + sarcosine => 2 S-adenosyl-L-homocysteine + glycine betaine + 2 H+ (EC 2.1.1.157; RXN-13405)
   enzyme: sarcosine/dimethylglycine N-methyltransferase, encoded by AT3G10200, AT1G13860, AT2G03480, AT4G18030, AT1G78240
- S-adenosyl-L-methionine + C34-phenolphthiotriol A => C35-phenolphthiocerol A + S-adenosyl-L-homocysteine + H+ (EC 2.1.1; RXN-17233)
   enzyme: enzyme, encoded by AT1G33170, AT3G56080, AT4G10440
- S-adenosyl-L-methionine + [glucuronoxylan] D-glucuronate => [glucuronoxylan] 4-O-methyl-D-glucuronate + S-adenosyl-L-homocysteine + H+ (EC 2.1.1.112; GLUCURONOXYLAN-4-O-METHYLTRANSFERASE-RXN)
   enzyme: glucuronoxylan 4-O-methyltransferase, encoded by AT1G71690, AT1G27930, AT1G33800, AT1G67330, AT4G09990, AT1G09610
- S-adenosyl-L-methionine + G5pppAACA-mRNAs => S-adenosyl-L-homocysteine + m7G5-pppAmACA-mRNAs + H+ (EC 2.1.1.375; RXN-21823)
   enzyme: NNS virus cap methyltransferase, encoded by AT4G23020
- S-adenosyl-L-methionine + a [histone H3]-L-lysine-9 => S-adenosyl-L-homocysteine + a [histone H3] N6-methyl-L-lysine-9 + H+ (EC 2.1.1.367; RXN-20599)
   enzyme: [histone H3]-lysine(9) N-methyltransferase, encoded by AT1G73100, AT2G22740, AT1G17770, AT2G35160, AT2G24740, AT5G13960, AT2G05900, AT2G23740, AT1G77300
- 2 S-adenosyl-L-methionine + a [protein]-L-arginine => 2 S-adenosyl-L-homocysteine + [protein]-Nω,N'ω-dimethyl-L-arginine + 2 H+ (EC 2.1.1.320; RXN-17120)
   enzyme: type II protein arginine methyltransferase, encoded by AT3G28700, AT4G31120, AT4G20920, AT5G24740
- S-adenosyl-L-methionine + a demethylmenaquinol => a menaquinol + S-adenosyl-L-homocysteine + H+ (EC 2.1.1.163; RXN-11046)
   enzyme: demethylmenaquinone methyltransferase, encoded by AT2G41040
- S-adenosyl-L-methionine + a [calmodulin] L-lysine => a [calmodulin] N6-methyl-L-lysine + S-adenosyl-L-homocysteine + 2 H+ (EC 2.1.1.60; 2.1.1.60-RXN)
   enzyme: calmodulin-lysine N-methyltransferase, encoded by AT5G44170, AT4G35987, AT2G26810, AT1G73320, AT5G27400, AT1G79915, AT3G50850
- S-adenosyl-L-methionine + carnosine => H+ + S-adenosyl-L-homocysteine + anserine (EC 2.1.1.22; CARNOSINE-N-METHYLTRANSFERASE-RXN)
   enzyme: carnosine N-methyltransferase, encoded by AT2G32170, AT2G32160
- S-adenosyl-L-methionine + a cytosine2870 in 25S rRNA => S-adenosyl-L-homocysteine + a 5-methylcytosine2870 in 25S rRNA + H+ (EC 2.1.1.310; RXN-15843)
   enzyme: 25S rRNA (cytosine(2870)-C(5))-methyltransferase, encoded by AT4G17590, AT5G55920, AT4G26600
- S-adenosyl-L-methionine + a [2-O-methyl-α-L-fucopyranosyl-(1→3)-α-L-rhamnopyranosyl-(1→3)-2-O-methyl-α-L-rhamnopyranosyl] dimycocerosyl phenol-phthiocerol => a [2,4-di-O-methyl-α-L-fucopyranosyl-(1→3)-α-L-rhamnopyranosyl-(1→3)-2-O-methyl-α-L-rhamnopyranosyl] dimycocerosyl phenol-phthiocerol + S-adenosyl-L-homocysteine + H+ (EC 2.1.1; RXN-17281)
   enzyme: enzyme, encoded by AT2G26680
- N-formimino-L-glutamate + a tetrahydrofolate => a 5-formiminotetrahydrofolate + L-glutamate (EC 2.1.2.5; GLUTAMATE-FORMIMINOTRANSFERASE-RXN)
   enzyme: glutamate formimidoyltransferase, encoded by AT2G20830
- S-adenosyl-L-methionine + phloroglucinol => H+ + 3,5-dihydroxyanisole + S-adenosyl-L-homocysteine (EC 2.1.1; RXN-9020)
   enzyme: enzyme, encoded by AT5G37170, AT1G62900, AT1G77520, AT1G77530, AT1G63140
- S-adenosyl-L-methionine + trans-aconitate => (E)-2-(methoxycarbonylmethyl)butenedioate + S-adenosyl-L-homocysteine (EC 2.1.1.145; 2.1.1.145-RXN)
   enzyme: trans-aconitate 3-methyltransferase, encoded by AT3G54150, AT2G41380, AT1G55450, AT3G61210, AT4G22530, AT5G10830
- 2 S-adenosyl-L-methionine + arsenic triglutathione + H2O + 2 reduced thioredoxin => dimethylarsinous acid + 2 S-adenosyl-L-homocysteine + 3 glutathione + 2 oxidized thioredoxin + 2 H+ (EC 2.1.1.137; 2.1.1.137-RXN)
   enzyme: arsenite methyltransferase, encoded by AT5G54400, AT3G13440, AT3G15530
- S-adenosyl-L-methionine + a [glycerolipid]-vaccenate => a [glycerolipid]-(E)-11-methyl-12-octadec-12-enoate + S-adenosyl-L-homocysteine + H+ (EC 2.1.1; RXN-16880)
   enzyme: enzyme, encoded by AT3G23470, AT3G23480, AT3G23460
- S-adenosyl-L-methionine + a phenolphthiotriol => S-adenosyl-L-homocysteine + a phenolphthiocerol + H+ (EC 2.1.1; RXN-17241)
   enzyme: enzyme, encoded by AT1G33170, AT3G56080, AT4G10440
- S-adenosyl-L-methionine + C33-phthiotriol A => C34-phthiocerol A + S-adenosyl-L-homocysteine + H+ (EC 2.1.1; RXN-17228)
   enzyme: enzyme, encoded by AT1G33170, AT3G56080, AT4G10440
- S-adenosyl-L-methionine + a [histone H4]-L-lysine-20 => S-adenosyl-L-homocysteine + a [histone H4] N6,N6,N6-trimethyl-L-lysine-20 + H+ (EC 2.1.1.372; RXN-21597)
   enzyme: [histone H4]-lysine(20) N-trimethyltransferase, encoded by AT3G21820
- 2 S-adenosyl-L-methionine + uroporphyrinogen-III => 2 S-adenosyl-L-homocysteine + precorrin-2 + H+ (EC 2.1.1.107; RXN-13403)
   enzyme: uroporphyrin-III C-methyltransferase, encoded by AT5G40850
- S-adenosyl-L-methionine + methanethiol => S-adenosyl-L-homocysteine + dimethyl sulfide + H+ (EC 2.1.1.334; RXN-17813)
   enzyme: methanethiol S-methyltransferase, encoded by AT2G46890
- S-adenosyl-L-methionine + loganate => S-adenosyl-L-homocysteine + loganin (EC 2.1.1.50; LOGANATE-O-METHYLTRANSFERASE-RXN)
   enzyme: loganate O-methyltransferase, encoded by AT1G68040, AT1G15125, AT5G38780, AT5G37970
   enzyme: Probable S-adenosylmethionine-dependent methyltransferase At5g38100, encoded by AT5G38100
- S-adenosyl-L-methionine + (S)-scoulerine => H+ + S-adenosyl-L-homocysteine + (S)-tetrahydrocolumbamine (EC 2.1.1.117; 2.1.1.117-RXN)
   enzyme: (S)-scoulerine 9-O-methyltransferase, encoded by AT1G63140
- S-adenosyl-L-methionine + a 3'-hydroxyflavone => a 3'-methoxyflavone + S-adenosyl-L-homocysteine (EC 2.1.1.42; RXN-12617)
   enzyme: Flavone 3'-O-methyltransferase 1, encoded by OMT1 (AT5G54160); evidence: PMID 10700397, 12777055. Note: This enzyme has been shown to act as a 3'-O-methyltransferase on a variety of substrates, based both on in vitro assays and mutant phenotypes. The substrates characterized to date are quercetin [PMID 10700397, 12777055], myricetin [PMID 10700397], and caffeic acid, 5-OH-ferulic acid, 5-OH-coniferaldehyde, and 5-OH-coniferyl alcohol [PMID 12777055]. Another papers identifies the enzyme as a flavonol 3'-methyltransferase [PMID 10700397].
- S-adenosyl-L-methionine + O-methyl-4-O-[2-O-methyl-α-L-fucopyranosyl-(1→3)-α-L-rhamnopyranosyl-(1→3)-2-O-methyl-α-L-rhamnopyranosyl]-hydroxybenzoate => O-methyl-4-O-[2,4-di-O-methyl-α-L-fucopyranosyl-(1→3)-α-L-rhamnopyranosyl-(1→3)-2-O-methyl-α-L-rhamnopyranosyl]-hydroxybenzoate + S-adenosyl-L-homocysteine + H+ (EC 2.1.1; RXN-17284)
   enzyme: enzyme, encoded by AT2G26680
- 3 S-adenosyl-L-methionine + arsenic triglutathione + 3 reduced thioredoxin => 3 S-adenosyl-L-homocysteine + trimethylarsane + 3 glutathione + 3 oxidized thioredoxin + 3 H+ (EC 2.1.1.137; RXN-21028)
   enzyme: arsenite methyltransferase, encoded by AT5G54400, AT3G13440, AT3G15530
- S-adenosyl-L-methionine + a 5-(methoxycarbonylmethoxy)uridine34 in tRNA => a 5-(methoxycarbonylmethoxy)-2'-O-methyluridine34 in tRNA + S-adenosyl-L-homocysteine + H+ (EC 2.1.1; RXN0-7168)
   enzyme: enzyme, encoded by AT5G26880
- S-adenosyl-L-methionine + a [protein]-L-arginine => S-adenosyl-L-homocysteine + [protein]-N5-methyl-L-arginine + H+ (EC 2.1.1.322; RXN-16890)
   enzyme: type IV protein arginine methyltransferase, encoded by AT5G65860
- S-adenosyl-L-methionine + a [histone H3]-L-lysine-27 => S-adenosyl-L-homocysteine + a [histone H3] N6-methyl-L-lysine-27 + H+ (EC 2.1.1.369; RXN-20600)
   enzyme: [histone H3]-lysine(27) N-methyltransferase, encoded by AT5G09790, AT5G24330
- S-adenosyl-L-methionine + a guanine1575 in 18S tRNA => S-adenosyl-L-homocysteine + an N7-methylguanine1575 in 18S rRNA (EC 2.1.1.309; RXN-15842)
   enzyme: 18S rRNA (guanine(1575)-N(7))-methyltransferase, encoded by AT5G57280
- S-adenosyl-L-methionine + a uracil2634 in 25S rRNA => S-adenosyl-L-homocysteine + an N3-methyluracil2634 in 25S rRNA + H+ (EC 2.1.1.313; RXN-15846)
   enzyme: 25S rRNA (uracil(2634)-N(3))-methyltransferase, encoded by AT1G55790, AT5G56060, AT4G26485, AT5G56075
- S-adenosyl-L-methionine + a [release factor]-L-glutamine => a [release factor]-N5-methyl-L-glutamine + S-adenosyl-L-homocysteine + H+ (EC 2.1.1.297; RXN-14992)
   enzyme: peptide chain release factor N(5)-glutamine methyltransferase, encoded by AT5G64150
- S-adenosyl-L-methionine + C31-phthiotriol => S-adenosyl-L-homocysteine + C32-phthiocerol A + H+ (EC 2.1.1; RXN-17208)
   enzyme: enzyme, encoded by AT1G33170, AT3G56080, AT4G10440
- S-adenosyl-L-methionine + myricetin => H+ + laricitrin + S-adenosyl-L-homocysteine (EC 2.1.1.267; RXN-8451)
   enzyme: flavonoid 3',5'-methyltransferase, encoded by AT5G37170
   enzyme: myricetin 3'-O-methyltransferase, encoded by OMT1 (AT5G54160); evidence: PMID 10700397, 12777055. Note: This enzyme has been shown to act as a 3'-O-methyltransferase on a variety of substrates, based both on in vitro assays and mutant phenotypes. The substrates characterized to date are quercetin [PMID 10700397, 12777055], myricetin [PMID 10700397], and caffeic acid, 5-OH-ferulic acid, 5-OH-coniferaldehyde, and 5-OH-coniferyl alcohol [PMID 12777055]. Another papers identifies the enzyme as a flavonol 3'-methyltransferase [PMID 10700397].
- S-adenosyl-L-methionine + arsenic triglutathione + a reduced thioredoxin + 2 H2O => S-adenosyl-L-homocysteine + methylarsonous acid + an oxidized thioredoxin + H+ + 3 glutathione (EC 2.1.1.137; RXN-22330)
   enzyme: arsenite methyltransferase, encoded by AT5G54400, AT3G13440, AT3G15530
- S-adenosyl-L-methionine + a phthiotriol => S-adenosyl-L-homocysteine + a phthiocerol + H+ (EC 2.1.1; RXN-17243)
   enzyme: enzyme, encoded by AT1G33170, AT3G56080, AT4G10440
- S-adenosyl-L-methionine + (-)-jasmonate => S-adenosyl-L-homocysteine + (-)-methyl jasmonate (EC 2.1.1.141; RXN-10768)
   enzyme: methyl jasmonate methylesterase, encoded by AT1G19640; evidence: PMID 11287667. Note: The subcellular location has been determined by immunolocalization in [PMID 11287667]. The Km for SAM is 6.3 uM and for JA 38.5uM.
   enzyme: methyl (-)-jasmonate methylesterase, encoded by AT1G19640; evidence: PMID 11287667. Note: The subcellular location has been determined by immunolocalization in [PMID 11287667]. The Km for SAM is 6.3 uM and for JA 38.5uM.
- S-adenosyl-L-methionine + quercetin => H+ + S-adenosyl-L-homocysteine + 3-O-methylquercetin (EC 2.1.1.76; QUERCETIN-3-O-METHYLTRANSFERASE-RXN)
   enzyme: quercetin 3-O-methyltransferase, encoded by AT1G62900
   enzyme: quercetin 3-O-methyl transferase, encoded by OMT1 (AT5G54160); evidence: PMID 10700397, 12777055. Note: This enzyme has been shown to act as a 3'-O-methyltransferase on a variety of substrates, based both on in vitro assays and mutant phenotypes. The substrates characterized to date are quercetin [PMID 10700397, 12777055], myricetin [PMID 10700397], and caffeic acid, 5-OH-ferulic acid, 5-OH-coniferaldehyde, and 5-OH-coniferyl alcohol [PMID 12777055]. Another papers identifies the enzyme as a flavonol 3'-methyltransferase [PMID 10700397].
- S-adenosyl-L-methionine + a cytosine2278 in 25S rRNA => S-adenosyl-L-homocysteine + a 5-methylcytosine2278 in 25S rRNA + H+ (EC 2.1.1.311; RXN-15844)
   enzyme: 25S rRNA (cytosine(2278)-C(5))-methyltransferase, encoded by AT5G26180
- S-adenosyl-L-methionine + an [sRNA]-3'-end ribonucleotide => S-adenosyl-L-homocysteine + an [sRNA]-3'-end 2'-O-methylated ribonucleotide + H+ (EC 2.1.1.386; RXN-23262)
   enzyme: small RNA 2'-O-methyltransferase, encoded by AT4G20910, AT4G20920
- S-adenosyl-L-methionine + (2S)-eriodictyol => H+ + (2S)-hesperetin + S-adenosyl-L-homocysteine (EC 2.1.1; RXN-7754)
   enzyme: eriodictyol 4'-O-methyltransferase, encoded by AT4G26220; evidence: PMID 23416302, 23644174. Note: The CCoAOMT7 (AT4G26220) gene of Arabidopsis thaliana col belongs to a group of Mg2+-dependent low molecular weight (23–27 kDa) methyltransferases with a preference for caffeoyl coenzyme A esters known as CCoAOMTs. The gene was cloned and functionally expressed in Escherichia coli, and the recombinant protein was purified to homogeneity [PMID 23416302]. The purified protein was able to methylate trans-caffeoyl-CoA as expected, but was much more active with luteolin (3-fold) and quercetin (2-fold). The enzyme was also active with the flavanone (2S)-eriodictyol (at half the activity with trans-caffeoyl-CoA). Rather unusally, the enzyme could methylate this substrate at either the 3' or 4' positions,forming homoeriodictyol and (2S)-hesperetin, respectively [PMID 23416302]. The was used as part of an engineered pathway for the production of scopoletin [PMID 23644174]. The recombinant E. coli strain was able to produce 6.6 mg/L scopoletin in 60 h when 1 mM trans-caffeate was fed, indicating that the enzyme is functional in vivo and can utilize the Escherichia coli endogenous S-adenosyl-L-methionine as the methyl donor.
- S-adenosyl-L-methionine + a 3'-hydroxy-flavonoid => S-adenosyl-L-homocysteine + a 3'-methoxyflavonoid (EC 2.1.1.267; RXN-13955)
   enzyme: flavonoid 3',5'-methyltransferase, encoded by AT5G37170, AT1G24735, AT1G67980
   enzyme: Flavone 3'-O-methyltransferase 1, encoded by OMT1 (AT5G54160); evidence: PMID 10700397, 12777055. Note: This enzyme has been shown to act as a 3'-O-methyltransferase on a variety of substrates, based both on in vitro assays and mutant phenotypes. The substrates characterized to date are quercetin [PMID 10700397, 12777055], myricetin [PMID 10700397], and caffeic acid, 5-OH-ferulic acid, 5-OH-coniferaldehyde, and 5-OH-coniferyl alcohol [PMID 12777055]. Another papers identifies the enzyme as a flavonol 3'-methyltransferase [PMID 10700397].
- S-adenosyl-L-methionine + (2S)-eriodictyol => H+ + homoeriodictyol + S-adenosyl-L-homocysteine (EC 2.1.1; RXN-7753)
   enzyme: eriodictyol 3'-O-methyltransferase, encoded by AT4G26220; evidence: PMID 23416302, 23644174. Note: The CCoAOMT7 (AT4G26220) gene of Arabidopsis thaliana col belongs to a group of Mg2+-dependent low molecular weight (23–27 kDa) methyltransferases with a preference for caffeoyl coenzyme A esters known as CCoAOMTs. The gene was cloned and functionally expressed in Escherichia coli, and the recombinant protein was purified to homogeneity [PMID 23416302]. The purified protein was able to methylate trans-caffeoyl-CoA as expected, but was much more active with luteolin (3-fold) and quercetin (2-fold). The enzyme was also active with the flavanone (2S)-eriodictyol (at half the activity with trans-caffeoyl-CoA). Rather unusally, the enzyme could methylate this substrate at either the 3' or 4' positions,forming homoeriodictyol and (2S)-hesperetin, respectively [PMID 23416302]. The was used as part of an engineered pathway for the production of scopoletin [PMID 23644174]. The recombinant E. coli strain was able to produce 6.6 mg/L scopoletin in 60 h when 1 mM trans-caffeate was fed, indicating that the enzyme is functional in vivo and can utilize the Escherichia coli endogenous S-adenosyl-L-methionine as the methyl donor.
- 24-methylidenelophenol + a demethylated methyl donor <=> episterol + a methylated methyl donor (EC 2.1.1; RXN-4181)
   enzyme: C4-demethylase, gene not recorded
- S-adenosyl-L-methionine + (S)-coclaurine => H+ + (S)-N-methylcoclaurine + S-adenosyl-L-homocysteine (EC 2.1.1.140; 2.1.1.140-RXN)
   enzyme: (S)-coclaurine-N-methyltransferase, encoded by AT4G33120, AT4G33110
- S-adenosyl-L-methionine + a 2-methoxy-6-all-trans-polyprenyl-1,4-benzoquinol => a 6-methoxy-3-methyl-2-all-trans-polyprenyl-1,4-benzoquinol + S-adenosyl-L-homocysteine + H+ (EC 2.1.1.201; RXN-11754)
   enzyme: 2-methoxy-6-polyprenyl-1,4-benzoquinol methylase, encoded by AT5G57300
- S-adenosyl-L-methionine + 3'-O-demethyl-staurosporine => staurosporine + S-adenosyl-L-homocysteine + H+ (EC 2.1.1.139; 2.1.1.139-RXN)
   enzyme: 3'-demethylstaurosporine O-methyltransferase, encoded by AT2G43200, AT1G26850, AT2G45750, AT4G00750, AT4G29590, AT4G00740
- S-adenosyl-L-methionine + trans-aconitate => (E)-3-(methoxycarbonyl)pent-2-enedioate + S-adenosyl-L-homocysteine (EC 2.1.1.144; RXN0-2441)
   enzyme: trans-aconitate 2-methyltransferase, encoded by AT5G44600, AT5G44590
- S-adenosyl-L-methionine + an N6-L-threonylcarbamoyladenine37 in tRNA => an N6-methyl-threonylcarbamoyladenosine 37 in tRNA + S-adenosyl-L-homocysteine + H+ (EC 2.1.1; RXN0-7114)
   enzyme: enzyme, encoded by AT4G28020
- S-adenosyl-L-methionine + a [histone H3]-L-lysine-27 => S-adenosyl-L-homocysteine + a [histone H3] N6,N6,N6-trimethyl-L-lysine-27 + H+ (EC 2.1.1.356; RXN-20618)
   enzyme: [histone H3]-lysine(27) N-trimethyltransferase, encoded by AT1G02580, AT2G23380, AT4G02020
- S-adenosyl-L-methionine + an adenine in mRNA => S-adenosyl-L-homocysteine + an N6-methyladenine in mRNA + H+ (EC 2.1.1.348; RXN-19346)
   enzyme: mRNA m(6)A methyltransferase, encoded by AT4G09980, AT4G10760, AT2G21070, AT1G69520, AT1G69523, AT1G69526
- S-adenosyl-L-methionine + a malonyl-[acp] => a malonyl-[acp] methyl ester + S-adenosyl-L-homocysteine (EC 2.1.1.197; RXN-11475)
   enzyme: malonyl-[acyl-carrier protein] O-methyltransferase, encoded by AT1G22800
- S-adenosyl-L-methionine + zymosterol => H+ + S-adenosyl-L-homocysteine + fecosterol (EC 2.1.1.41; RXN3O-178)
   enzyme: sterol 24-C-methyltransferase, encoded by AT4G19120, AT1G31850, AT2G40280, AT1G78140, AT1G24480, AT4G24805
   enzyme: Cycloartenol-C-24-methyltransferase, encoded by SMT1 (AT5G13710); evidence: PMID 11111078, 12226510, 10852933. Note: Sterol methyltransferases (SMTs) synthesized by plants catalyze the C-24 methylation of cycloartenol as well as a second methylation step (24-methylene lophenol to 24-ethylidene lophenol) [PMID 12226510]. In Arabidopsis, the 16 SMT isoforms are divided in two families: SMT1 and SMT2. The former is responsible for the first C-24-methylation step whereas the latter is involved in the second methylation. The carbon of the alkyl group at C-24 is added by way of an S-adenosylmethionine (SAM)-dependent transmethylation. Importantly, the C-24 methylation of cycloartenol catalyzed by SMT1 has been proposed as the major rate-limiting step in sterol biosynthesis. Three key catalytic signature motifs have been described for this family of enzymes: Region I, a wall of the sterol binding site, Region II, the AdoMet binding site, and Region III, a presumptive wall of the sterol binding site [PMID 14622971].
- S-adenosyl-L-methionine + a [histone H3] N6,N6-dimethyl-L-lysine-9 => S-adenosyl-L-homocysteine + a [histone H3] N6,N6,N6-trimethyl-L-lysine-9 + H+ (EC 2.1.1.366; RXN-20611)
   enzyme: [histone H3]-N(6),N(6)-dimethyl-lysine(9) N-methyltransferase, encoded by AT3G04380, AT5G43990, AT1G04050
- 2 S-adenosyl-L-methionine + a [protein]-L-arginine => 2 S-adenosyl-L-homocysteine + [protein]-Nω,Nω-dimethyl-L-arginine + 2 H+ (EC 2.1.1.319; RXN-17121)
   enzyme: type I protein arginine methyltransferase, encoded by AT3G20020, AT3G12270, AT2G26810, AT1G63855, AT3G06930, AT4G29510, AT5G01470, AT4G31120, AT2G19670, AT5G49560, AT1G08125, AT5G49020, AT1G04870
- S-adenosyl-L-methionine + (2E,6E)-farnesoate => methyl (2E,6E)-farnesoate + S-adenosyl-L-homocysteine (EC 2.1.1.325; RXN-11587)
   enzyme: farnesoic acid carboxyl methyltransferase, encoded by AT3G44860; activated by Mn2+; inhibited by Zn2+, Fe3+, Ca2+, Fe2+, Cu2+, Na+; evidence: PMID 16165084. Note: The farnesoic acid carboxyl methyltransferase (FAMT) identified in Arabidopsis thaliana is a member of the plant family of SABBATH methyltransferases [PMID 16165084]. In vitro characterization of this enzyme shows that it can methylate a number of structurally related compounds, but that (2E,6E)-farnesoate is its preferred substrate. Atlhough E,E-methyl farnesoate has not been detected in Arabidopsis in in vivo, it has been observed in other plants where the biological importance of it and related compounds remains to be determined [PMID 11598232, 16165084]. However, the up-regulation of FAMT transcript levels by a fungal elicitor, as well as treatments with jasmonic acid and salicylic acid, suggest a possible involvement for E,E-methyl farnesoate or structurally similar compounds in plant defense [PMID 16165084].
   enzyme: juvenile hormone-III synthase, encoded by AT1G36310, AT1G66690, AT1G66720, AT5G38780, AT3G44840, AT1G66700, AT3G44870, AT5G37990
- S-adenosyl-L-methionine + a [histone H3]-L-lysine-36 => S-adenosyl-L-homocysteine + a [histone H3] N6,N6-dimethyl-L-lysine-36 + H+ (EC 2.1.1.357; RXN-20652)
   enzyme: [histone H3]-lysine(36) N-dimethyltransferase, encoded by AT3G03750, AT5G42400, AT2G23740
- S-adenosyl-L-methionine + laricitrin => syringetin + S-adenosyl-L-homocysteine + H+ (EC 2.1.1.267; RXN-8452)
   enzyme: flavonoid 3',5'-methyltransferase, encoded by AT5G37170
- S-adenosyl-L-methionine + an adenine in a U6 snRNA => S-adenosyl-L-homocysteine + an N6-methyladenine in a U6 snRNA + H+ (EC 2.1.1.346; RXN-18779)
   enzyme: U6 snRNA m(6)A methyltransferase, encoded by AT2G21070
- 3 S-adenosyl-L-methionine + a [histone H3]-L-lysine-4 => 3 S-adenosyl-L-homocysteine + a [histone H3] N6,N6,N6-trimethyl-L-lysine-4 + 3 H+ (EC 2.1.1.354; RXN-20616)
   enzyme: [histone H3]-lysine(4) N-trimethyltransferase, encoded by AT5G53430, AT1G43245, AT2G17900, AT5G42400, AT3G61740, AT1G77800, AT1G05830, AT1G76710, AT5G06620, AT4G15180, AT1G33400, AT2G31650, AT1G26760, AT2G19640
- S-adenosyl-L-methionine + juvenile hormone III acid => juvenile hormone III + S-adenosyl-L-homocysteine (EC 2.1.1.325; RXN-11771)
   enzyme: farnesoic acid carboxyl methyltransferase, encoded by AT3G44860; evidence: PMID 16165084. Note: The farnesoic acid carboxyl methyltransferase (FAMT) identified in Arabidopsis thaliana is a member of the plant family of SABBATH methyltransferases [PMID 16165084]. In vitro characterization of this enzyme shows that it can methylate a number of structurally related compounds, but that (2E,6E)-farnesoate is its preferred substrate. Atlhough E,E-methyl farnesoate has not been detected in Arabidopsis in in vivo, it has been observed in other plants where the biological importance of it and related compounds remains to be determined [PMID 11598232, 16165084]. However, the up-regulation of FAMT transcript levels by a fungal elicitor, as well as treatments with jasmonic acid and salicylic acid, suggest a possible involvement for E,E-methyl farnesoate or structurally similar compounds in plant defense [PMID 16165084].
   enzyme: juvenile hormone-III synthase, encoded by AT1G36310, AT1G66690, AT1G66720, AT5G38780, AT3G44840, AT1G66700, AT3G44870, AT5G37990
- S-adenosyl-L-methionine + a [histone H3]-L-lysine-4 => S-adenosyl-L-homocysteine + a [histone H3]-N6-methyl-L-lysine-4 + H+ (EC 2.1.1.364; RXN-20598)
   enzyme: [histone H3]-lysine(4) N-methyltransferase, encoded by AT3G08020, AT3G52100, AT2G18850, AT4G27910
- S-adenosyl-L-methionine + 12-demethyl-elloramycin => elloramycin + S-adenosyl-L-homocysteine + H+ (EC 2.1.1; RXN-15402)
   enzyme: enzyme, encoded by AT4G02405, AT5G42760
- 3 S-adenosyl-L-methionine + a [histone H3]-L-lysine-36 => 3 S-adenosyl-L-homocysteine + a [histone H3] N6,N6,N6-trimethyl-L-lysine-36 + 3 H+ (EC 2.1.1.359; RXN-20619)
   enzyme: [histone H3]-lysine(36) N-trimethyltransferase, encoded by AT3G21820, AT4G30860, AT2G44150, AT1G77300, AT3G59960
